EC 3.1.1.74, cutinase (SABIO-RK enzyme)
Other names: cutin hydrolase
Class: Hydrolases > Acting on ester bonds > Carboxylic ester hydrolases

Reactions measured:
- H2O + Cutin <-> Cutin monomer
- H2O + p-Nitrophenyl butyrate <-> Butanoate + p-Nitrophenol
- H2O + Poly(butylene succinate-co-adipate) <-> Unknown
- H2O + p-Nitrophenyl (16-methyl sulfone ester) hexadecanoate <-> p-Nitrophenol + 16-Methylsulfonyloxyhexadecanoic acid
- H2O + p-Nitrophenyl acetate <-> Acetate + p-Nitrophenol
- H2O + p-Nitrophenyl caproate <-> Hexanoate + p-Nitrophenol
- H2O + p-Nitrophenyl octanoate <-> Octanoate + p-Nitrophenol